L-leucine biosynthesis in Ruthia magnifica subsp. Calyptogena magnifica

Class: Amino-acid biosynthesis

Sub-pathway: L-leucine from 3-methyl-2-oxobutanoate
Step 1 of 4: 2-isopropylmalate synthase, gene leuA (Rmag_0449), UniProt A1AWA1, EC 2.3.3.13
  3-methyl-2-oxobutanoate + acetyl-CoA + H2O = (2S)-2-isopropylmalate + CoA + H(+) [RHEA:21524]
  Cofactors: Mn(2+)
  Location: Cytoplasm
  Evidence for the pathway: by sequence model
Step 2 of 4: 3-isopropylmalate dehydratase large subunit, gene leuC (Rmag_0372), UniProt A1AW36, EC 4.2.1.33
  (2R,3S)-3-isopropylmalate = (2S)-2-isopropylmalate [RHEA:32287]
  Cofactors: [4Fe-4S] cluster
  Function: Catalyzes the isomerization between 2-isopropylmalate and 3-isopropylmalate, via the formation of 2-isopropylmaleate.
  Evidence for the pathway: by sequence model
Step 2 of 4: 3-isopropylmalate dehydratase small subunit, gene leuD (Rmag_0371), UniProt A1AW35, EC 4.2.1.33
  (2R,3S)-3-isopropylmalate = (2S)-2-isopropylmalate [RHEA:32287]
  Evidence for the pathway: by sequence model
